MNXR158137: LPS heptose kinase I LPS core synthesis

Reaction: Heptosyl heptosyl kdo2 lipidA (MNXM1093169) + ATP (MNXM3) = Phospho heptosyl heptosyl kdo2 lipidA (MNXM1093973) + ADP (MNXM40333)
Not balanced or not checked.
Compounds:
- Heptosyl heptosyl kdo2 lipidA (MNXM1093169; biggM:hhlipaA)
- ATP (MNXM3; chebi:30616), C10H12N5O13P3, charge -4, SMILES NC1=NC=NC2=C1N=CN2[C@@H]1O[C@H](COP(=O)([O-])OP(=O)([O-])OP(=O)([O-])[O-])[C@@H](O)[C@H]1O
- Phospho heptosyl heptosyl kdo2 lipidA (MNXM1093973; biggM:phhlipaA)
- ADP (MNXM40333; chebi:456216), C10H12N5O10P2, charge -3, SMILES NC1=NC=NC2=C1N=CN2[C@@H]1O[C@H](COP(=O)([O-])OP(=O)([O-])[O-])[C@@H](O)[C@H]1O

The same reaction in each source database:
- BiGG HEPKA1 (LPS heptose kinase I LPS core synthesis): ADP C10H12N5O10P2 + H+ + Phospho heptosyl heptosyl kdo2 lipidA C124H199N2O54P3 = ATP C10H12N5O13P3 + Heptosyl heptosyl kdo2 lipidA C124H200N2O51P2
